A logical model (Severe acute respiratory syndrome coronavirus 2)


Species
- IFNA1_IFNAR_complex: symbol csa2; levels 0-1
- TLR4_TRIF_TRAM_complex: symbol csa47; levels 0-1
- IFNB1_IFNAR_complex: symbol csa3; levels 0-1
- STAT1/2_IRF9_complex: symbol csa4; levels 0-1
- ISRE_complex: symbol csa6; levels 0-1
- JAK1_TYK2_complex: symbol csa9; levels 0-1
- AP-1_complex_cell: symbol csa10; levels 0-1
- p50_p65_complex_cell: symbol csa21; levels 0-1
- OAS1_EIF2AK_complex: symbol csa32; levels 0-1
- TBK1_IKBKE_complex: symbol csa19; levels 0-1
- MYD88_TRAM_complex: symbol csa20; levels 0-1
- TRAF3_TANK_TBK1_IKKepsilon_complex: symbol csa29; levels 0-1
- TRAF3_TBK1_IKBKE_complex_cell: symbol csa25; levels 0-1
- TRAF3_TBK1_IKBKE_complex_cell_active: symbol csa26; levels 0-1
- Orf8_complex: symbol csa27; levels 0-1; fixed
- RIG1_MDA5_complex: symbol csa23; levels 0-1
- NLRP3_inflammasome_complex: symbol csa30; levels 0-1
- MAPK8/14_complex: symbol csa8; levels 0-1
- AP-1_complex_nucleus: symbol csa35; levels 0-1
- p50_p65_complex_nucleus: symbol csa34; levels 0-1
- TLR3_TRIF_complex: symbol csa37; levels 0-1
- TLR3_TRIF_RIPK1_complex: symbol csa38; levels 0-1
- TAB1/2_TRAF6_TAK1_complex: symbol csa39; levels 0-1
- IKKa_IKKb_NEMO_complex: symbol csa40; levels 0-1
- IkB_p50_p65_complex_cell: symbol csa41; levels 0-1
- IkB_p50_p65_complex_cell: symbol csa42; levels 0-1
- IRF3_homodimer_complex_nucleus: symbol csa46; levels 0-1
- IRF3_homodimer_complex_cell: symbol csa45; levels 0-1
- IRF7_homodimer_complex: symbol csa44; levels 0-1
- IFNAR_complex: symbol csa1; levels 0-1; fixed
- ISG15_Nsp3_complex: symbol csa48; levels 0-1
- IFNB1_extracellular space: symbol sa3; levels 0-1; fixed
- IFNA1_extracellular space: symbol sa5; levels 0-1; fixed
- JAK1: symbol sa9; levels 0-1; fixed
- TYK2: symbol sa19; levels 0-1; fixed
- IFNB1_cell: symbol sa26; levels 0-1
- IFNB1_extracellular space: symbol sa27; levels 0-1
- IFNA1_cell: symbol sa30; levels 0-1
- IFNA1_extracellular space: symbol sa31; levels 0-1
- IFNB1_rna: symbol sa34; levels 0-1
- JUN: symbol sa36; levels 0-1; fixed
- IFNA1_rna: symbol sa39; levels 0-1
- OAS1_rna: symbol sa45; levels 0-1
- EIF2AK_rna: symbol sa48; levels 0-1
- OAS1_cell_active: symbol sa50; levels 0-1
- EIF2AK: symbol sa51; levels 0-1
- TLR7: symbol sa55; levels 0-1; fixed
- MYD88: symbol sa57; levels 0-1; fixed
- TRAF6_ubiquitinated: symbol sa59; levels 0-1
- TBK1: symbol sa61; levels 0-1
- MAPK8: symbol sa63; levels 0-1; fixed
- MAPK14: symbol sa64; levels 0-1; fixed
- STAT1_phosphorylated: symbol sa68; levels 0-1
- STAT2_phosphorylated: symbol sa69; levels 0-1
- IRF9: symbol sa70; levels 0-1; fixed
- OAS2_rna: symbol sa74; levels 0-1
- OAS2_cell_active: symbol sa76; levels 0-1
- OAS3_rna: symbol sa78; levels 0-1
- OAS3_cell_active: symbol sa80; levels 0-1
- ISG expression_antiviral response_phenotype: symbol sa81; levels 0-1
- TRAF3: symbol sa83; levels 0-1
- MAP3K7: symbol sa86; levels 0-1
- FOS: symbol sa87; levels 0-1; fixed
- IKBKE: symbol sa116; levels 0-1
- IRF3: symbol sa120; levels 0-1; fixed
- Nsp3: symbol sa123; levels 0-1; fixed
- Orf6: symbol sa127; levels 0-1; fixed
- Nsp15: symbol sa129; levels 0-1; fixed
- E: symbol sa131; levels 0-1; fixed
- Nsp1: symbol sa132; levels 0-1; fixed
- M: symbol sa134; levels 0-1; fixed
- Orf9b: symbol sa139; levels 0-1; fixed; UniProt P0DTD2
- N: symbol sa140; levels 0-1; fixed
- MAVS: symbol sa151; levels 0-1
- IFIH1: symbol sa154; levels 0-1
- DDX58_ubiquitinated: symbol sa155; levels 0-1
- OAS3_cell: symbol sa157; levels 0-1
- OAS2_cell: symbol sa158; levels 0-1
- OAS1_cell: symbol sa159; levels 0-1
- Viral replication_phenotype: symbol sa162; levels 0-1; fixed
- TREML4: symbol sa166; levels 0-1; fixed
- Nsp13: symbol sa167; levels 0-1; fixed; UniProt P0DTD1 rep
- GRL0617_drug: symbol sa168; levels 0-1; fixed
- Azithromycin_drug: symbol sa170; levels 0-1; fixed; CHEBI:2955
- STING1_ubiquitinated: symbol sa172; levels 0-1
- pp1ab: symbol sa184; levels 0-1; fixed
- Viral dsRNA_rna_cell: symbol sa186; levels 0-1
- Orf3a: symbol sa194; levels 0-1; fixed
- Orf7a: symbol sa195; levels 0-1; fixed
- Proinflammatory cytokine expression_Inflammation_phenotype: symbol sa196; levels 0-1
- TRIM25: symbol sa201; levels 0-1; fixed
- RNF135: symbol sa202; levels 0-1; fixed
- ITCH: symbol sa204; levels 0-1
- TANK: symbol sa209; levels 0-1; fixed
- IRF7: symbol sa213; levels 0-1; fixed
- TLR9: symbol sa238; levels 0-1; fixed
- TRIF: symbol sa240; levels 0-1; fixed
- RIP1: symbol sa247; levels 0-1; fixed
- Nsp5: symbol sa251; levels 0-1; fixed
- TAB1: symbol sa254; levels 0-1; fixed
- TAB2: symbol sa255; levels 0-1; fixed
- TAK1: symbol sa257; levels 0-1; fixed
- Viral dsRNA_rna_endosome: symbol sa259; levels 0-1; fixed
- type I IFN response_phenotype: symbol sa260; levels 0-1
- NEMO: symbol sa265; levels 0-1; fixed
- IKKa: symbol sa266; levels 0-1; fixed
- IKKb: symbol sa267; levels 0-1; fixed
- RELA: symbol sa268; levels 0-1; fixed
- NFKB1: symbol sa269; levels 0-1; fixed
- IkB: symbol sa270; levels 0-1; fixed
- IkB_phosphorylated: symbol sa278; levels 0-1
- MNS_drug: symbol sa237; levels 0-1; fixed
- IRAK1/4: symbol sa292; levels 0-1; fixed
- NAP1: symbol sa297; levels 0-1
- ISG15_rna: symbol sa299; levels 0-1
- ISG15: symbol sa301; levels 0-1
- Nsp6: symbol sa304; levels 0-1; fixed
- Orf7b: symbol sa308; levels 0-1; fixed
- Nsp10: symbol sa317; levels 0-1; fixed
- Nsp14: symbol sa318; levels 0-1; fixed
- Nsp16: symbol sa319; levels 0-1; fixed

Logical rules
- IFNA1_IFNAR_complex: level 1 if csa1 = 1 and sa5 = 1 and sa31 = 1; otherwise 0
   inputs: IFNAR_complex (activates), IFNA1_extracellular space (sa5) (activates), IFNA1_extracellular space (sa31) (activates)
   PMID 31226023, PMID 32913009
- TLR4_TRIF_TRAM_complex: level 1 if sa292 = 1 and sa240 = 1; otherwise 0
   inputs: IRAK1/4 (activates), TRIF (activates)
- IFNB1_IFNAR_complex: level 1 if csa1 = 1 and sa3 = 1 and sa27 = 1; otherwise 0
   inputs: IFNAR_complex (activates), IFNB1_extracellular space (sa3) (activates), IFNB1_extracellular space (sa27) (activates)
   PMID 31226023, PMID 24362405, PMID 32913009
- STAT1/2_IRF9_complex: level 1 if (sa166 = 1 or csa9 = 1) and sa68 = 1 and sa70 = 1 and sa69 = 1 and sa127 = 0 and sa251 = 0; otherwise 0
   inputs: STAT1_phosphorylated (activates), IRF9 (activates), STAT2_phosphorylated (activates), Orf6 (inhibits), TREML4 (activates), JAK1_TYK2_complex (activates), Nsp5 (inhibits)
   PMID 31226023, PMID 33024073
- ISRE_complex: level 1 if csa4 = 1 and sa127 = 0; otherwise 0
   inputs: STAT1/2_IRF9_complex (activates), Orf6 (inhibits)
   PMID 32979938
- JAK1_TYK2_complex: level 1 if (csa2 = 1 or csa3 = 1) and sa9 = 1 and sa19 = 1; otherwise 0
   inputs: JAK1 (activates), TYK2 (activates), IFNA1_IFNAR_complex (activates), IFNB1_IFNAR_complex (activates)
   PMID 31226023
- AP-1_complex_cell: level 1 if (sa131 = 1 or csa8 = 1) and sa36 = 1 and sa87 = 1; otherwise 0
   inputs: JUN (activates), FOS (activates), E (activates), MAPK8/14_complex (activates)
   PMID 31226023
- p50_p65_complex_cell: level 1 if csa42 = 1; otherwise 0
   inputs: IkB_p50_p65_complex_cell (csa42) (activates)
- OAS1_EIF2AK_complex: level 1 if sa50 = 1 and sa80 = 1 and sa51 = 1 and sa76 = 1; otherwise 0
   inputs: OAS1_cell_active (activates), OAS3_cell_active (activates), EIF2AK (activates), OAS2_cell_active (activates)
   PMID 31226023
- TBK1_IKBKE_complex: level 1 if (sa83 = 1 or sa297 = 1 or sa170 = 1) and sa61 = 1 and sa116 = 1 and sa123 = 0; otherwise 0
   inputs: TBK1 (activates), IKBKE (activates), TRAF3 (activates), Nsp3 (inhibits), NAP1 (activates), Azithromycin_drug (activates)
   PMID 31226023, PMID 19380580, PMID 33348292
- MYD88_TRAM_complex: level 1 if (sa166 = 1 or sa55 = 1 or sa238 = 1 or sa259 = 1) and sa57 = 1 and sa292 = 1; otherwise 0
   inputs: MYD88 (activates), IRAK1/4 (activates), TREML4 (activates), TLR7 (activates), TLR9 (activates), Viral dsRNA_rna_endosome (activates)
   PMID 31226023, PMID 18089727
- TRAF3_TANK_TBK1_IKKepsilon_complex: level 1 if (csa37 = 1 or sa151 = 1) and csa26 = 1 and sa209 = 1 and sa134 = 0; otherwise 0
   inputs: TRAF3_TBK1_IKBKE_complex_cell_active (activates), TANK (activates), TLR3_TRIF_complex (activates), MAVS (activates), M (inhibits)
   PMID 19380580, PMID 18089727, PMID 33037393
- TRAF3_TBK1_IKBKE_complex_cell: level 1 if csa19 = 1 and sa83 = 1 and sa184 = 0; otherwise 0
   inputs: TBK1_IKBKE_complex (activates), TRAF3 (activates), pp1ab (inhibits)
   PMID 24622840
- TRAF3_TBK1_IKBKE_complex_cell_active: level 1 if csa25 = 1 and sa172 = 1 and sa184 = 0; otherwise 0
   inputs: TRAF3_TBK1_IKBKE_complex_cell (activates), STING1_ubiquitinated (activates), pp1ab (inhibits)
   PMID 24622840
- RIG1_MDA5_complex: level 1 if sa155 = 1 and sa154 = 1 and sa186 = 1 and sa140 = 0 and sa317 = 0 and sa318 = 0 and sa319 = 0 and sa129 = 0 and sa134 = 0 and sa129 = 0; otherwise 0
   inputs: DDX58_ubiquitinated (activates), IFIH1 (activates), Viral dsRNA_rna_cell (activates), N (inhibits), Nsp10 (inhibits), Nsp14 (inhibits), Nsp16 (inhibits), Nsp15 (inhibits), M (inhibits)
   PMID 19052324, PMID 31226023, PMID 32726355
- NLRP3_inflammasome_complex: level 1 if (sa131 = 1 or csa34 = 1) and sa237 = 0; otherwise 0
   inputs: E (activates), p50_p65_complex_nucleus (activates), MNS_drug (inhibits)
   PMID 32133002, PMID 28531279, PMID 24265316
   SIGNOR-SCIR 3,4-methylenedioxy-β-nitrostyrene inhibits NLRP3 inflammasome activation by blocking assembly of the inflammasome
- MAPK8/14_complex: level 1 if (sa61 = 1 or sa86 = 1) and sa64 = 1 and sa63 = 1; otherwise 0
   inputs: MAPK14 (activates), MAPK8 (activates), TBK1 (activates), MAP3K7 (activates)
   PMID 31226023
- AP-1_complex_nucleus: level 1 if csa10 = 1; otherwise 0
   inputs: AP-1_complex_cell (activates)
   PMID 31226023
- p50_p65_complex_nucleus: level 1 if csa21 = 1; otherwise 0
   inputs: p50_p65_complex_cell (activates)
   PMID 31226023
- TLR3_TRIF_complex: level 1 if (sa259 = 1 or sa170 = 1) and sa240 = 1; otherwise 0
   inputs: TRIF (activates), Viral dsRNA_rna_endosome (activates), Azithromycin_drug (activates)
   PMID 33348292
- TLR3_TRIF_RIPK1_complex: level 1 if csa37 = 1 and sa247 = 1; otherwise 0
   inputs: TLR3_TRIF_complex (activates), RIP1 (activates)
- TAB1/2_TRAF6_TAK1_complex: level 1 if sa254 = 1 and sa255 = 1 and sa59 = 1 and sa257 = 1 and csa38 = 1; otherwise 0
   inputs: TAB1 (activates), TAB2 (activates), TRAF6_ubiquitinated (activates), TAK1 (activates), TLR3_TRIF_RIPK1_complex (activates)
- IKKa_IKKb_NEMO_complex: level 1 if sa265 = 1 and sa266 = 1 and sa267 = 1 and csa39 = 1; otherwise 0
   inputs: NEMO (activates), IKKa (activates), IKKb (activates), TAB1/2_TRAF6_TAK1_complex (activates)
   PMID 31426357, PMID 33139913
- IkB_p50_p65_complex_cell (csa41): level 1 if sa268 = 1 and sa269 = 1 and sa270 = 1; otherwise 0
   inputs: RELA (activates), NFKB1 (activates), IkB (activates)
   PMID 33139913, PMID 31426357
- IkB_p50_p65_complex_cell (csa42): level 1 if csa41 = 1 and csa40 = 1; otherwise 0
   inputs: IkB_p50_p65_complex_cell (csa41) (activates), IKKa_IKKb_NEMO_complex (activates)
- IRF3_homodimer_complex_nucleus: level 1 if csa45 = 1 and sa127 = 0; otherwise 0
   inputs: IRF3_homodimer_complex_cell (activates), Orf6 (inhibits)
   PMID 32979938
- IRF3_homodimer_complex_cell: level 1 if (sa151 = 1 or csa29 = 1) and sa120 = 1 and sa123 = 0 and sa140 = 0 and csa27 = 0 and sa127 = 0 and sa184 = 0 and sa304 = 0 and sa129 = 0; otherwise 0
   inputs: IRF3 (activates), Nsp3 (inhibits), N (inhibits), Orf8_complex (inhibits), Orf6 (inhibits), pp1ab (inhibits), MAVS (activates), TRAF3_TANK_TBK1_IKKepsilon_complex (activates), Nsp6 (inhibits), Nsp15 (inhibits)
   PMID 14679297, PMID 17108024, PMID 24622840, PMID 25481026, PMID 25636800, PMID 29294448
   SIGNOR-SCISOVG: SIGNOR-260239: SIGNOR-260240: SIGNOR-260249: SIGNOR-260154: SIGNOR-260337: SIGNOR-260338: SIGNOR-260339: SIGNOR-120355: SIGNOR-178395: SIGNOR-178399: SIGNOR-178403: SIGNOR-178411: SIGNOR-178420: SIGNOR-178391: SIGNOR-260143
- IRF7_homodimer_complex: level 1 if sa213 = 1 and csa29 = 1; otherwise 0
   inputs: IRF7 (activates), TRAF3_TANK_TBK1_IKKepsilon_complex (activates)
   PMID 19380580
- ISG15_Nsp3_complex: level 1 if sa301 = 1 and sa123 = 1 and sa168 = 0; otherwise 0
   inputs: ISG15 (activates), Nsp3 (activates), GRL0617_drug (inhibits)
   PMID 33473130
- IFNB1_cell: level 1 if sa34 = 1; otherwise 0
   inputs: IFNB1_rna (activates)
   PMID 31226023
- IFNB1_extracellular space (sa27): level 1 if sa26 = 1; otherwise 0
   inputs: IFNB1_cell (activates)
   PMID 31226023
- IFNA1_cell: level 1 if sa39 = 1; otherwise 0
   inputs: IFNA1_rna (activates)
   PMID 31226023
- IFNA1_extracellular space (sa31): level 1 if sa30 = 1; otherwise 0
   inputs: IFNA1_cell (activates)
   PMID 31226023
- IFNB1_rna: level 1 if csa35 = 1 and csa34 = 1 and csa46 = 1 and csa44 = 1 and sa170 = 1; otherwise 0
   inputs: AP-1_complex_nucleus (activates), p50_p65_complex_nucleus (activates), IRF3_homodimer_complex_nucleus (activates), IRF7_homodimer_complex (activates), Azithromycin_drug (activates)
   PMID 31226023, PMID 33348292
- IFNA1_rna: level 1 if csa35 = 1 and csa34 = 1 and csa44 = 1; otherwise 0
   inputs: AP-1_complex_nucleus (activates), p50_p65_complex_nucleus (activates), IRF7_homodimer_complex (activates)
   PMID 31226023
- OAS1_rna: level 1 if csa6 = 1 and csa46 = 1; otherwise 0
   inputs: ISRE_complex (activates), IRF3_homodimer_complex_nucleus (activates)
   PMID 31226023
   WP4868
- EIF2AK_rna: level 1 if csa6 = 1 and csa46 = 1; otherwise 0
   inputs: ISRE_complex (activates), IRF3_homodimer_complex_nucleus (activates)
   PMID 31226023
   WP4868
- OAS1_cell_active: level 1 if sa159 = 1 and sa129 = 0; otherwise 0
   inputs: OAS1_cell (activates), Nsp15 (inhibits)
   PMID 31226023
- EIF2AK: level 1 if sa48 = 1 or sa129 = 0; otherwise 0
   inputs: EIF2AK_rna (activates), Nsp15 (inhibits)
   PMID 31226023, PMID 31226023
   WP4868
- TRAF6_ubiquitinated: level 1 if csa20 = 1 and sa123 = 0 and sa204 = 0; otherwise 0
   inputs: MYD88_TRAM_complex (activates), Nsp3 (inhibits), ITCH (inhibits)
   PMID 31226023, PMID 25135833, PMID 18089727
- TBK1: level 1 if (sa116 = 1 or sa172 = 1 or sa151 = 1) and sa167 = 0; otherwise 0
   inputs: IKBKE (activates), STING1_ubiquitinated (activates), MAVS (activates), Nsp13 (inhibits)
   PMID 24622840, PMID 25636800, PMID 26631542, PMID 32979938, PMID 33337934, PMID 32733001
   SIGNOR-SCISOVG: SIGNOR-260155: SIGNOR-260153: SIGNOR-260145: SIGNOR-260593
- STAT1_phosphorylated: level 1 if sa132 = 0 and sa308 = 0 and sa194 = 0 and sa134 = 0 and sa304 = 0 and sa167 = 0; otherwise 0
   inputs: Nsp1 (inhibits), Orf7b (inhibits), Orf3a (inhibits), M (inhibits), Nsp6 (inhibits), Nsp13 (inhibits)
   PMID 32979938
- STAT2_phosphorylated: level 1 if sa195 = 0 and sa308 = 0 and sa304 = 0 and sa167 = 0; otherwise 0
   inputs: Orf7a (inhibits), Orf7b (inhibits), Nsp6 (inhibits), Nsp13 (inhibits)
   PMID 32979938
- OAS2_rna: level 1 if csa6 = 1 and csa46 = 1; otherwise 0
   inputs: ISRE_complex (activates), IRF3_homodimer_complex_nucleus (activates)
   PMID 31226023
   WP4868
- OAS2_cell_active: level 1 if sa158 = 1 and sa129 = 0; otherwise 0
   inputs: OAS2_cell (activates), Nsp15 (inhibits)
   PMID 31226023
- OAS3_rna: level 1 if csa6 = 1 and csa46 = 1; otherwise 0
   inputs: ISRE_complex (activates), IRF3_homodimer_complex_nucleus (activates)
   PMID 31226023
   WP4868
- OAS3_cell_active: level 1 if sa157 = 1 and sa129 = 0; otherwise 0
   inputs: OAS3_cell (activates), Nsp15 (inhibits)
   PMID 31226023
- ISG expression_antiviral response_phenotype: level 1 if csa34 = 1 or csa32 = 1 or sa123 = 0 or sa301 = 1 or sa170 = 1; otherwise 0
   inputs: p50_p65_complex_nucleus (activates), OAS1_EIF2AK_complex (activates), Nsp3 (inhibits), ISG15 (activates), Azithromycin_drug (activates)
   PMID 12692549, PMID 31226023, PMID 31226023
- TRAF3: level 1 if csa20 = 1 and sa123 = 0; otherwise 0
   inputs: MYD88_TRAM_complex (activates), Nsp3 (inhibits)
   PMID 31226023, PMID 18089727
- MAP3K7: level 1 if sa59 = 1; otherwise 0
   inputs: TRAF6_ubiquitinated (activates)
   PMID 31226023
- IKBKE: level 1 if sa61 = 1 and sa123 = 0; otherwise 0
   inputs: Nsp3 (inhibits), TBK1 (activates)
   PMID 18353649, PMID 25636800, PMID 31226023
   SIGNOR-SCISOVG: SIGNOR-178053: SIGNOR-260144: SIGNOR-260592
- MAVS: level 1 if csa23 = 1 and sa139 = 0 and sa204 = 0; otherwise 0
   inputs: RIG1_MDA5_complex (activates), Orf9b (inhibits), ITCH (inhibits)
   PMID 19052324, PMID 25135833, PMID 31226023
   SIGNOR-SCISOVG: SIGNOR-260139: SIGNOR-260140: SIGNOR-260241:
- IFIH1: level 1 if sa170 = 1 and sa129 = 0; otherwise 0
   inputs: Nsp15 (inhibits), Azithromycin_drug (activates)
   PMID 28158275, PMID 33348292
   SIGNOR-SCISOVG
- DDX58_ubiquitinated: level 1 if (sa201 = 1 or sa202 = 1 or sa170 = 1) and sa140 = 0 and sa251 = 0; otherwise 0
   inputs: N (inhibits), TRIM25 (activates), RNF135 (activates), Nsp5 (inhibits), Azithromycin_drug (activates)
   PMID 25581309, PMID 28148787, PMID 33024073, PMID 33348292
- OAS3_cell: level 1 if sa78 = 1; otherwise 0
   inputs: OAS3_rna (activates)
   PMID 31226023
   WP4868
- OAS2_cell: level 1 if sa74 = 1; otherwise 0
   inputs: OAS2_rna (activates)
   PMID 31226023
   WP4868
- OAS1_cell: level 1 if sa45 = 1; otherwise 0
   inputs: OAS1_rna (activates)
   PMID 31226023
   WP4868
- STING1_ubiquitinated: level 1 if sa151 = 1 and sa184 = 0; otherwise 0
   inputs: MAVS (activates), pp1ab (inhibits)
   PMID 22312431, PMID 24622840
   SIGNOR-SCISOVG: SIGNOR-260247: SIGNOR-260152
- Viral dsRNA_rna_cell: level 1 if sa186 = 1 and sa162 = 1 and sa31 = 0 and sa27 = 0; otherwise 0
   inputs: Viral dsRNA_rna_cell (activates), Viral replication_phenotype (activates), IFNA1_extracellular space (sa31) (inhibits), IFNB1_extracellular space (sa27) (inhibits)
   PMID 31226023, PMID 32665127
   SIGNOR-SCISOVG: SIGNOR-260587
- Proinflammatory cytokine expression_Inflammation_phenotype: level 1 if csa34 = 1 or csa30 = 1; otherwise 0
   inputs: p50_p65_complex_nucleus (activates), NLRP3_inflammasome_complex (activates)
   PMID 20457564, PMID 32133002
   SIGNOR-SCIR
- ITCH: level 1 if sa139 = 1; otherwise 0
   inputs: Orf9b (activates)
   PMID 25135833
   Also, acting on mitochondria ORF-9b targets the mitochondrial-associated adaptor molecule MAVS signalosome by usurping poly(C)-binding protein 2 (PCBP2) and the HECT domain E3 ligase AIP4 to trigger the degradation of MAVS, TRAF3, and TRAF6. This severely limits host cell interferon responses. Reducing either PCBP2 or AIP4 expression substantially reversed the ORF-9b mediated reduction of MAVS and the suppression of anti-viral transcriptional responses.
- type I IFN response_phenotype: level 1 if sa31 = 1 or sa27 = 1; otherwise 0
   inputs: IFNA1_extracellular space (sa31) (activates), IFNB1_extracellular space (sa27) (activates)
- IkB_phosphorylated: level 1 if csa42 = 1; otherwise 0
   inputs: IkB_p50_p65_complex_cell (csa42) (activates)
- NAP1: level 1 if csa47 = 1; otherwise 0
   inputs: TLR4_TRIF_TRAM_complex (activates)
- ISG15_rna: level 1 if csa6 = 1; otherwise 0
   inputs: ISRE_complex (activates)
   PMID 32553163, PMID 29769653
- ISG15: level 1 if sa299 = 1; otherwise 0
   inputs: ISG15_rna (activates)
   PMID 29769653

This is source (SBML model, repository sybila/biodivine-boolean-models).

Organism: Severe acute respiratory syndrome coronavirus 2